Pathway figure: Action of emapalumab
Paper: Novel Therapeutic Approaches to Familial HLH (Emapalumab in FHL). Pietro Merli, et al. Front Immunol. 2020;11:608492. PMC7793976, Figure 1
Candidate Homo sapiens genes, from OCR of the figure and alias matching: JAK2, JAK1, STAT1

Caption: Mechanism of action of emapalumab. The drug binds to both free and receptor-bound IFNγ, inhibiting both receptor dimerization and signal transduction via JAK-STAT pathway.
